Neuropilin interactions with VEGF and VEGFR

Organism: Homo sapiens
Source: Reactome R-HSA-194306

The plasma membrane-associated Neuropilin receptors NRP-1 and -2 bind some of the VEGF proteins and associate with VEGF receptor proteins. NRP-1 binds VEGF-A165, -B, and PLGF-2; NRP-2 also binds VEGF-A165 and PLGF-2, as well as VEGF-A145 and -C. The Neuropilin receptors appear to act as cofactors for the VEGF receptors, increasing their affinities for specific VEGF ligands, although the importance of this function in vivo remains unclear (Neufeld et al. 2002).
Evidence (PubMed): 12613545

Part of: Signaling by VEGF

Steps (the source gives no order):

1. NRP-1 forms a ternary complex with VEGF165 and VEGFR1
2 KDR + 2 NRP1 → NRP1:VEGFR2 dimer
Takes place in: plasma membrane
Plasma membrane-associated Neuropilin-1 (NRP1) binds vascular endothelial growth factor (VEGF) family members. NRP1 has three distinct extracellular domains, a1a2, b1b2, and c but lacks a distinct intracellular domain. VEGF165 mediates the formation of complexes containing VEGFR-2 and NRP-1, enhancing VEGF165-receptor binding on the endothelial cell membrane (Soker et al. 2002).
Where:
  NRP1:VEGFR2 dimer = complex of VEGFR2 dimer, 2 NRP1
  VEGFR2 dimer = complex of 2 KDR
Evidence (PubMed): 10842181, 11948691, 11986311, 16763549, 11756651

2. NRP-2 associates with VEGFR1 forming complexes on cell surface
2 NRP2 + 2 FLT1 → NRP2:VEGFR1 dimer
Takes place in: plasma membrane
NRP-2 associates with VEGFR-1 on the plasma membrane. As NRP-2 lacks an intracellular domain, this association may be the means by which NRP-2 participates in VEGF-induced signaling. This interaction requires VEGF to bridge between NRP and the receptor.
Where:
  NRP2:VEGFR1 dimer = complex of VEGFR1 dimer, 2 NRP2
  VEGFR1 dimer = complex of 2 FLT1
Evidence (PubMed): 11278319, 10748121

Members (4): FLT1, KDR, NRP1, NRP2